Regulon: IolR regulon
Organism: Thermotoga petrophila RKU-1
Source: RegPrecise 3
Regulator type: Transcription factor
Regulation mode: repressor
Size: 6 genes in 1 operons
Method: comparative genomics reconstruction; positions are relative to the first gene's start codon
Biological process: Inositol utilization
Regulator family: ROK
Regulator locus tag: Tpet_0509
Regulog: IolR - Thermotogales

Regulated operons:
- iolR-iolM-iolN-iolG-iolK-iolO. Site: GTTGGTTAGTAAATGAAAACAAA at -40 (score 6.3). Genes: iolR (Tpet_0509): Regulator of myo-inositol utilization InoR, ROK family; iolM (Tpet_0508): Inosose dehydrogenase; iolN (Tpet_0507): Keto-inosose hydrolase; iolG (Tpet_0506): Myo-inositol 2-dehydrogenase 1 (EC 1.1.1.18); iolK (Tpet_0505): Novel inositol-related kinase, PfkB family (EC 2.7.1.12); iolO (Tpet_0504): 5-keto-L-gluconate epimerase.
